Reaction: Selenocysteine + O-Acetylhomoserine <-> Acetate + Selenocystathionine (SABIO-RK)
KEGG Reaction: R04945